N-octadecanoyl ethanolamine + H2O = octadecanoate + ethanolamine
Rhea reaction RHEA:63124

Left side:
- N-octadecanoyl ethanolamine [N-(octadecanoyl)ethanolamine]: CHEBI:85299; formula C20H41NO2, charge 0; SMILES CCCCCCCCCCCCCCCCCC(=O)NCCO
- H2O [water]: CHEBI:15377; formula H2O, charge 0; SMILES O
Right side:
- octadecanoate: CHEBI:25629; formula C18H35O2, charge -1; SMILES CCCCCCCCCCCCCCCCCC(=O)[O-]
- ethanolamine [ethanolaminium(1+)]: CHEBI:57603; formula C2H8NO, charge 1; SMILES [NH3+]CCO
Reaction SMILES (left to right): CCCCCCCCCCCCCCCCCC(=O)NCCO.[H]O[H]>>CCCCCCCCCCCCCCCCCC(=O)[O-].[NH3+]CCO
Status: approved, chemically balanced.
Gene Ontology function: GO:0047412 N-(long-chain-acyl)ethanolamine deacylase activity
Specific form of: an N-(long-chain fatty acyl)ethanolamine + H2O = a long-chain fatty acid + ethanolamine (RHEA:17505)

Enzymes curated in Swiss-Prot (5 proteins, 5 organisms):
- Mus musculus (Mouse): Faah, Fatty-acid amide hydrolase 1 (O08914; physiological direction left-to-right; experimental; PMID:15533037)
- Caenorhabditis elegans: faah-1, Fatty acid amide hydrolase 1 (Q17449; physiological direction left-to-right; by similarity)
- Homo sapiens (Human): FAAH, Fatty-acid amide hydrolase 1 (O00519; physiological direction left-to-right; by similarity)
- Rattus norvegicus (Rat): Faah, Fatty-acid amide hydrolase 1 (P97612; physiological direction left-to-right; by similarity)
- Sus scrofa (Pig): FAAH, Fatty-acid amide hydrolase 1 (Q9TUI8; physiological direction left-to-right; by similarity)

Literature: PMID:15533037
